Coenzyme A biosynthesis in Deinococcus geothermalis (strain DSM 11300 / CIP 105573 / AG-3a)

Class: Cofactor biosynthesis

Sub-pathway: CoA from (R)-pantothenate
Step 1 of 5: Type III pantothenate kinase, gene coaX (Dgeo_1749), UniProt Q1IXJ0, EC 2.7.1.33
  (R)-pantothenate + ATP = (R)-4'-phosphopantothenate + ADP + H(+) [RHEA:16373]
  Cofactors: NH4(+), K(+)
  Location: Cytoplasm
  Evidence for the pathway: by sequence model
Step 4 of 5: Phosphopantetheine adenylyltransferase, gene coaD (Dgeo_0286), UniProt Q1J1P5, EC 2.7.7.3
  (R)-4'-phosphopantetheine + ATP + H(+) = 3'-dephospho-CoA + diphosphate [RHEA:19801]
  Cofactors: Mg(2+)
  Location: Cytoplasm
  Evidence for the pathway: by sequence model
